# Fur regulon

Organism: Yersinia pestis biovar Microtus str. 91001
Source: CollecTF

Repressed targets (1):
- YP_3756: site AACAATAATAATTCCCAAC at NC_005810.1:4278359-4278377, Beta-gal reporter assay, DNAse footprinting, EMSA, Primer Extension assay, PSSM site search, PMID 23285021; site AATGATAATCATAACCAAT at NC_005810.1:4278182-4278200, Beta-gal reporter assay, DNAse footprinting, EMSA, Primer Extension assay, PSSM site search, PMID 23285021

Regulator gene: P33086
